Transferred to 1.14.15.33
EC 1.14.13.185
Class: Oxidoreductases > Acting on paired donors, with incorporation or reduction of molecular oxygen > With NADH or NADPH as one donor, and incorporation of one atom of oxygen into the other donor

## Reactions in KEGG
Narbomycin + 2 Reduced ferredoxin + 2 H+ + Oxygen <=> Neopikromycin + 2 Oxidized ferredoxin + H2O (R10626)
Narbomycin + 4 Reduced ferredoxin + 4 H+ + 2 Oxygen <=> Novapikromycin + 4 Oxidized ferredoxin + 2 H2O (R10627)
10-Deoxymethymycin + 4 Reduced ferredoxin + 4 H+ + 2 Oxygen <=> Novamethymycin + 4 Oxidized ferredoxin + 2 H2O (R10628)

## Comment
Transferred entry: pikromycin synthase. Now EC 1.14.15.33, pikromycin synthase

## History
EC 1.14.13.185 created 2014, deleted 2018
